MNXR107377: progesterone,NADPH-hemoprotein reductase:oxygen oxidoreductase (17alpha-hydroxylating)

Reaction: [Reduced NADPH---hemoprotein reductase] (MNXM728239) + progesterone (MNXM730474) + O2 (MNXM735438) = [Oxidized NADPH---hemoprotein reductase] (MNXM729103) + 17alpha-hydroxyprogesterone (MNXM730450) + H2O (WATER)
Not balanced or not checked.
Compounds:
- [Reduced NADPH---hemoprotein reductase] (MNXM728239; keggC:C03024)
- progesterone (MNXM730474; chebi:17026), C21H30O2, charge 0, SMILES CC(=O)[C@H]1CC[C@H]2[C@@H]3CCC4=CC(=O)CC[C@]4(C)[C@H]3CC[C@]12C
- O2 (MNXM735438; chebi:15379), O2, charge 0, SMILES O=O
- [Oxidized NADPH---hemoprotein reductase] (MNXM729103; keggC:C03161)
- 17alpha-hydroxyprogesterone (MNXM730450; chebi:17252), C21H30O3, charge 0, SMILES CC(=O)[C@@]1(O)CC[C@H]2[C@@H]3CCC4=CC(=O)CC[C@]4(C)[C@H]3CC[C@@]21C
- H2O (WATER; mnx:WATER), H2O, charge 0, SMILES [H]O[H]
EC numbers: 1.14.14.19 (steroid 17alpha-monooxygenase)

The same reaction in each source database:
- KEGG R02211 (progesterone,NADPH-hemoprotein reductase:oxygen oxidoreductase (17alpha-hydroxylating)): Progesterone + [Reduced NADPH---hemoprotein reductase] + Oxygen <=> 17alpha-Hydroxyprogesterone + [Oxidized NADPH---hemoprotein reductase] + H2O
